Organism: Homo sapiens
EC: 3.4.21.93
Location: Cytoplasmic vesicle; secretory vesicle
General function: Involved in serine-type endopeptidase activity
Specific function: Involved in the processing of hormone and other protein precursors at sites comprised of pairs of basic amino acid residues. Substrates include POMC, renin, enkephalin, dynorphin, somatostatin and insulin
Domains: P_proprotein (PF01483), Peptidase_S8 (PF00082), Proho_convert (PF12177)

## Associated metabolites
Calcium; Dynorphin

## Gene Ontology
Function: serine-type endopeptidase activity; endopeptidase activity; peptidase activity, acting on l-amino acid peptides; peptidase activity; catalytic activity; hydrolase activity
Process: proteolysis; protein metabolic process; metabolic process; macromolecule metabolic process

## References
PMID 10391209, PMID 1547893, PMID 1605851, PMID 8666140, PMID 7797529, PMID 9207799, PMID 14617756, PMID 17595246, PMID 18604207

Protein: Neuroendocrine convertase 1 (gene PCSK1, UniProt P29120, HMDBP07838, locus 5q15-q21); also called NEC 1, PC1, Prohormone convertase 1, Proprotein convertase 1